Pathway figure: Three phases of tooth eruption, preeruptive, intraosseous, and supraosseous, require signaling in the PTHrP/PTH1R pathway
Paper: Shedding new light on the mysteries of tooth eruption. Joy M. Richman. Proc Natl Acad Sci U S A. 2019 Jan 8;116(2):353-355. PMC6329944, F1
Text mining of the figure suggests these Homo sapiens genes: CSF1, AN, PTH1R, MICE

Caption: Three phases of tooth eruption, preeruptive, intraosseous, and supraosseous, require signaling in the PTHrP/PTH1R pathway. (A) In the preeruptive phase, teeth are fully surrounded by a bony crypt. The enamel organ produces PTHrP and CSF1 (arrows) which feed back to the dental follicle. (B) The intraosseous phase is characterized by the spatially restricted removal of bone on the coronal side of the tooth due to signals from the dental follicle (arrows). Osteoclasts invade and resorb the bone to create an eruption pathway (ep). Cementum starts to form on the root surfaces (c). (C) First molars in the present study () create an eruption pathway but do not move into the occlusal plane (red X). Excess cementum forms (c), perhaps forming transient fusions with bone, preventing eruption. (D) Normally, teeth move through the eruption pathway and form an attachment to the surrounding bone via the periodontal ligament. A full deletion of Pthrp followed by restoration of expression in the enamel organ using K14-Pthrp rescues eruption ().
